Isopentenyl-diphosphate Delta-isomerase 2 (IDI2, UniProt Q9BXS1)

Organism: Homo sapiens
Cofactors: Magnesium
EC: 5.3.3.2

Function
Catalyzes the 1,3-allylic rearrangement of the homoallylic substrate isopentenyl (IPP) to its highly electrophilic allylic isomer, dimethylallyl diphosphate (DMAPP).

Reactions catalysed
Dimethylallylpyrophosphate <=> Isopentenyl pyrophosphate
7-Methylguanosine 5'-diphosphate + Water => 7-Methylguanosine 5'-phosphate + Phosphoric acid